One subsystem of Szappanos2011_GeneticInteractionNetwork_YeastMetabolism (BioModels MODEL1107190000), a genome-scale metabolic model of Saccharomyces cerevisiae: 9 reactions and 2 genes.

1. O Phospho 4 hydroxy L threonine2 oxoglutarate aminotransferase, EC 2.6.1.52
   L Glutamate + 2 Oxo 3 hydroxy 4 phosphobutanoate ⇌ 2 Oxoglutarate + O Phospho 4 hydroxy L threonine  (cytosol)
   Genes: SER1

2. pyridoxine kinase, EC 2.7.1.35
   ATP + Pyridoxine → ADP + H + Pyridoxine 5 phosphate  (cytosol)

3. pyridoxine 5 phosphate oxidase, EC 1.4.3.5
   O2 + Pyridoxine 5 phosphate ⇌ Hydrogen peroxide + Pyridoxal 5 phosphate  (cytosol)
   Genes: PDX3

4. pyridoxine oxidase, EC 1.4.3.5
   O2 + Pyridoxine ⇌ Hydrogen peroxide + Pyridoxal  (cytosol)
   Genes: PDX3

5. pyridoxal kinase, EC 2.7.1.35
   ATP + Pyridoxal → ADP + H + Pyridoxal 5 phosphate  (cytosol)

6. pyridoxal oxidase, EC 1.4.3.5
   2 H2O + Ammonium + 0.5 O2 + Pyridoxal ⇌ 2 Hydrogen peroxide + Pyridoxamine  (cytosol)
   Genes: PDX3

7. pyridoxamine kinase, EC 2.7.1.35
   ATP + Pyridoxamine → ADP + H + Pyridoxamine 5 phosphate  (cytosol)

8. hypothetical enyme, EC 3.1.3.74
   H2O + Pyridoxamine 5 phosphate → Phosphate + Pyridoxamine  (cytosol)

9. pyridoxamine 5 phosphate oxidase, EC 1.4.3.5
   H2O + O2 + Pyridoxamine 5 phosphate → Hydrogen peroxide + Ammonium + Pyridoxal 5 phosphate  (cytosol)
   Genes: PDX3

Genes: SER1, PDX3

Subsystem: Pyridoxine Metabolism